MNXR129930: sphingosine N-acyltransferase

Reaction: (9Z)-octadecenoyl-CoA + sphing-4-enine = N-Oleoyl-D-sphingosine + H(+) + CoA
Mass and charge balanced.
Compounds:
- (9Z)-octadecenoyl-CoA (MNXM1364155; chebi:57387), C39H64N7O17P3S, charge -4, SMILES CCCCCCCC/C=C\CCCCCCCC(=O)SCCNC(=O)CCNC(=O)[C@H](O)C(C)(C)COP(=O)([O-])OP(=O)([O-])OC[C@H]1O[C@@H](N2C=NC3=C2N=CN=C3N)[C@H](O)[C@@H]1OP(=O)([O-])[O-]
- sphing-4-enine (MNXM1364421; chebi:57756), C18H38NO2, charge 1, SMILES CCCCCCCCCCCCC/C=C/[C@@H](O)[C@@H]([NH3+])CO
- N-Oleoyl-D-sphingosine (MNXM164959; sabiorkM:25141), C36H69NO3, charge 0, SMILES CCCCCCCC/C=C/CCCCCCCC(O)=N[C@@H](CO)C(O)/C=C/CCCCCCCCCCCCC
- H(+) (MNXM1; mnx:PROTON), H, charge 1, SMILES [H+]
- CoA (MNXM727276; chebi:57287), C21H32N7O16P3S, charge -4, SMILES CC(C)(COP(=O)([O-])OP(=O)([O-])OC[C@H]1O[C@@H](N2C=NC3=C2N=CN=C3N)[C@H](O)[C@@H]1OP(=O)([O-])[O-])[C@@H](O)C(=O)NCCC(=O)NCCS
EC numbers: 2.3.1.24 (sphingosine N-acyltransferase)

The same reaction in each source database:
- SABIO-RK 10665: Oleoyl-CoA + D-Sphingosine = Coenzyme A + N-Oleoyl-D-sphingosine
